Organism: Homo sapiens

Regulation collected from pathway and interaction resources:
DLG4 (MAGUK scaffold protein DLG4) activates [this gene product] [CA1, Cui2007, HINT, HPRD, Lit-BM-17, SIGNOR, Wang; PMID 11031113, 8922396, 10488080, 26941280, 8625413, 9459447, 11052931]
CAMK1 (Calcium/calmodulin-dependent protein kinase type 1) inhibits [this gene product] [HPRD, HPRD-phos, PhosphoPoint, PhosphoSite, REACH, SIGNOR, Sparser, iPTMnet, phosphoELM; PMID 15251453, 10400690, 10874031, 12630910, 1375933, 27885874]
PRKACA (cAMP-dependent protein kinase catalytic subunit alpha) inhibits [this gene product] [CA1, Cui2007, HPRD, PhosphoPoint, PhosphoSite, SIGNOR, Wang, iPTMnet, phosphoELM; PMID 7532810, 10400690, 10874031, 12630910, 1375933]
PRKCA (Protein kinase C alpha type) inhibits [this gene product] [CA1, Cui2007, HPRD, PhosphoPoint, PhosphoSite, SIGNOR, Wang, iPTMnet, phosphoELM; PMID 7694293, 10400690, 10874031, 12630910, 1375933]
SNTA1 (Alpha-1-syntrophin) activates [this gene product] [HINT, HPRD, SIGNOR; PMID 33961781, 9412493, 10221915, 11747091, 12456711]
CALM1 (Calmodulin-1) activates [this gene product] [CA1, Cui2007, REACH, Wang; PMID 1722402, 7493936, 7685187, 32590118]
CALM2 (Calmodulin-2) activates [this gene product] [CA1, Cui2007, REACH, Wang; PMID 1722402, 7493936, 7685187, 32590118]
CALM3 (Calmodulin-3) activates [this gene product] [CA1, Cui2007, REACH, Wang; PMID 1722402, 7493936, 7685187, 32590118]
CAMK2A (Calcium/calmodulin-dependent protein kinase type II subunit alpha) inhibits (majority of sources) or activates [this gene product] [CA1, Cui2007, HPRD, KEGG, PhosphoPoint, PhosphoSite, SIGNOR, Wang, iPTMnet, phosphoELM; PMID 10400690, 10874031, 12630910, 1375933]
CAMK4 (Calcium/calmodulin-dependent protein kinase type IV) inhibits [this gene product] [CA1, Cui2007, HPRD, PhosphoPoint, PhosphoSite, SIGNOR, Wang, iPTMnet, phosphoELM; PMID 10400690, 10874031, 12630910, 1375933]
DLGAP1 (DLG-associated protein 1) activates [this gene product] [CA1, Cui2007, Wang; PMID 11122378]
NDOR1 (NADPH-dependent diflavin oxidoreductase 1) acts on [this gene product] [KEGG, REACH; PMID 29249810]
PPP3R1 (Calcineurin subunit B type 1) activates [this gene product] [CA1; PMID 7694293]
PRKD1 (Serine/threonine-protein kinase D1) activates [this gene product] [Lit-BM-17, SIGNOR, Sparser; PMID 24740233]
PRKG2 (cGMP-dependent protein kinase 2) activates [this gene product] [CA1, Cui2007, Wang; PMID 7532810]
PTPN6 (Tyrosine-protein phosphatase non-receptor type 6) acts on [this gene product] [DEPOD, HPRD; PMID 11511520]
Signalling regulators without a cited paper, each activates [this gene product]: AKT3, GNB5 [KEGG]; BDNF, NR0B1, PPP3CA, PPP3CB, PPP3CC [Wang]; CALML6 [KEGG, Wang]; PPP3R2 [Cui2007, Wang]
Signalling regulators without a cited paper, each inhibits [this gene product]: PRKACB, PRKACG, PRKAR1A, PRKAR1B, PRKAR2A, PRKAR2B, PRKCB [Wang]
NFKB1 (Nuclear factor NF-kappa-B p105 subunit) induces transcription of [this gene product] [ExTRI, GOA, RegNetwork, TRED, TRRUST, DoRothEA confidence A; PMID 17081374, 17250678, 23811396]
NFKB1 complex induces transcription of [this gene product] [ExTRI, GOA, TRRUST; PMID 17081374, 18508038, 23811396]
NFKB1+NFKB2 complex induces transcription of [this gene product] [ExTRI, GOA, TRRUST; PMID 17081374, 18508038, 23811396]
NFKB1+REL complex induces transcription of [this gene product] [ExTRI, GOA, TRRUST; PMID 17081374, 18508038, 23811396]
NFKB1+RELA complex induces transcription of [this gene product] [ExTRI, GOA, TRRUST; PMID 17081374, 18508038, 23811396]
NFKB1+RELB complex induces transcription of [this gene product] [ExTRI, GOA, TRRUST; PMID 17081374, 18508038, 23811396]
NFKB2 complex induces transcription of [this gene product] [ExTRI, GOA, TRRUST; PMID 17081374, 18508038, 23811396]
NFKB2+REL complex induces transcription of [this gene product] [ExTRI, GOA, TRRUST; PMID 17081374, 18508038, 23811396]
NFKB2+RELA complex induces transcription of [this gene product] [ExTRI, GOA, TRRUST; PMID 17081374, 18508038, 23811396]
NFKB2+RELB complex induces transcription of [this gene product] [ExTRI, GOA, TRRUST; PMID 17081374, 18508038, 23811396]
REL complex induces transcription of [this gene product] [ExTRI, GOA, TRRUST; PMID 17081374, 18508038, 23811396]
RELA (Transcription factor p65) induces transcription of [this gene product] [ExTRI, GOA, TRRUST, DoRothEA confidence D; PMID 17081374, 17250678, 23811396]
RELA complex induces transcription of [this gene product] [ExTRI, GOA, TRRUST; PMID 17081374, 18508038, 23811396]
RELA+RELB complex induces transcription of [this gene product] [ExTRI, GOA, TRRUST; PMID 17081374, 18508038, 23811396]
RELB complex induces transcription of [this gene product] [ExTRI, GOA, TRRUST; PMID 17081374, 18508038, 23811396]
REL+RELA complex induces transcription of [this gene product] [ExTRI, GOA, TRRUST; PMID 17081374, 18508038, 23811396]
REL+RELB complex induces transcription of [this gene product] [ExTRI, GOA, TRRUST; PMID 17081374, 18508038, 23811396]
HIF1A (Hypoxia-inducible factor 1-alpha) induces transcription of [this gene product] [PAZAR, Pavlidis2021, DoRothEA confidence D; PMID 26458913, 21447827]
NR0B1 (Nuclear receptor subfamily 0 group B member 1) induces transcription of [this gene product] [ExTRI, GEREDB, TRRUST, DoRothEA confidence D; PMID 12456803, 19726747]
CREB1 (Cyclic AMP-responsive element-binding protein 1) induces transcription of [this gene product] [ExTRI, NTNU.Curated, RegNetwork, TRED, DoRothEA confidence D; PMID 10900019]
EP300 (Histone acetyltransferase p300) induces transcription of [this gene product] [GOA; PMID 23811396]
NR5A2 (Nuclear receptor subfamily 5 group A member 2) induces transcription of [this gene product] [NTNU.Curated; PMID 12456803]
NRF1 (Nuclear respiratory factor 1) induces transcription of [this gene product] [ExTRI, NTNU.Curated; PMID 19615412]
SP1 (Transcription factor Sp1) induces transcription of [this gene product] [TRRUST, DoRothEA confidence D; PMID 12237165]
TAL1 (T-cell acute lymphocytic leukemia protein 1) induces transcription of [this gene product] [HTRI, HTRIdb, DoRothEA confidence D; PMID 20028976]
Transcription factors without a cited paper, each regulates transcription of [this gene product]: FOS [PAZAR, RegNetwork, TRED, DoRothEA confidence A]
Small molecules without a cited paper, each acts on [this gene product]: 104741, 3385, 4033, 41867, 444795, 5284616 [CancerDrugsDB]
Phosphorylation at Ser746 by CAMK1 [HPRD, KEA; PMID 15251453]
Phosphorylation at Ser852 by CAMK1 [HPRD, KEA, REACH, SIGNOR, Sparser; PMID 10400690, 10874031, 12630910, 1375933, 27885874]; CAMK2A [HPRD, KEA, SIGNOR, phosphoELM; PMID 10400690, 10874031, 12630910, 1375933]; CAMK4 [HPRD, KEA, SIGNOR; PMID 10400690, 10874031, 12630910, 1375933]; PRKACA [HPRD, KEA; PMID 10400690, 10874031, 12630910, 1375933]; PRKCA [HPRD, KEA; PMID 10400690, 10874031, 12630910, 1375933]
Phosphorylation at Ser886 by CAMK2A [HPRD, PhosphoSite, phosphoELM]; CAMK4 [HPRD, PhosphoSite, phosphoELM]; CAMK1 [HPRD, PhosphoSite, phosphoELM]; PRKACA [HPRD, PhosphoSite, phosphoELM]; PRKCA [HPRD, PhosphoSite, phosphoELM]
Phosphorylation at Ser1417 by PRKD1 [SIGNOR, Sparser; PMID 24740233]
Binding partners, no direction known: CAV3 [HPRD, KEGG; PMID 9353265]; DLG2 [CA1, Cui2007, HINT, HPRD, Wang; PMID 8922396, 8625413]; DYNLL1 [HINT, HPRD; PMID 33961781, 8864115, 9808772, 9837926]; KLF2 [KEGG]; [this gene product] [HINT, InnateDB; PMID 25286850, 25489882, 26120733, 26469213, 27050842, 28422508, 28776992, 29091437, 30335983, 30802056, 32302123, 35772285, 36580549, 37433128, 38417024, 8995432, 19364813]; NOS1AP [HINT, HPRD, KEGG, Lit-BM-17; PMID 33961781, 9459447]; PTPRN [HPRD, SPIKE; PMID 11043403, 16713569]; VAC14 [DOMINO, HPRD, IntAct, Lit-BM-17, SPIKE; PMID 17161399]

Intercellular roles and location: intracellular, plasma membrane, receptor
NetPath pathways: Ghrelin

Target: NOS1
Identifier: P29475
Protein name: Nitric oxide synthase 1